RHEA:63504: daunorubicin + NADPH + H(+) = 13-dihydrodaunorubicin + NADP(+)

Left side:
- daunorubicin [daunorubicin(1+)]: CHEBI:64677; formula C27H30NO10, charge 1; SMILES COc1cccc2c1C(=O)c1c(O)c3c(c(O)c1C2=O)C[C@@](O)(C(C)=O)C[C@@H]3O[C@H]1C[C@H]([NH3+])[C@H](O)[C@H](C)O1
- NADPH [NADPH(4−)]: CHEBI:57783; formula C21H26N7O17P3, charge -4; SMILES NC(=O)C1=CN([C@@H]2O[C@H](COP(=O)([O-])OP(=O)([O-])OC[C@H]3O[C@@H](n4cnc5c(N)ncnc54)[C@H](OP(=O)([O-])[O-])[C@@H]3O)[C@@H](O)[C@H]2O)C=CC1
- H(+) [hydron]: CHEBI:15378; formula H, charge 1; SMILES [H+]
Right side:
- 13-dihydrodaunorubicin [13-dihydrodaunorubicin(1+)]: CHEBI:75296; formula C27H32NO10, charge 1; SMILES COc1cccc2c1C(=O)c1c(O)c3c(c(O)c1C2=O)C[C@@](O)(C(C)O)C[C@@H]3O[C@H]1C[C@H]([NH3+])[C@H](O)[C@H](C)O1
- NADP(+) [NADP(3−)]: CHEBI:58349; formula C21H25N7O17P3, charge -3; SMILES NC(=O)c1ccc[n+]([C@@H]2O[C@H](COP(=O)([O-])OP(=O)([O-])OC[C@H]3O[C@@H](n4cnc5c(N)ncnc54)[C@H](OP(=O)([O-])[O-])[C@@H]3O)[C@@H](O)[C@H]2O)c1
Reaction SMILES (left to right): COC1=C2C(=O)C3=C(O)C4=C(C[C@@](O)(C(C)=O)C[C@@H]4O[C@H]4C[C@H]([NH3+])[C@H](O)[C@H](C)O4)C(O)=C3C(=O)C2=CC=C1.NC(=O)C1=CN([C@@H]2O[C@H](COP(=O)([O-])OP(=O)([O-])OC[C@H]3O[C@@H](N4C=NC5=C4N=CN=C5N)[C@H](OP(=O)([O-])[O-])[C@@H]3O)[C@@H](O)[C@H]2O)C=CC1.[H+]>>COC1=C2C(=O)C3=C(O)C4=C(C[C@@](O)(C(C)O)C[C@@H]4O[C@H]4C[C@H]([NH3+])[C@H](O)[C@H](C)O4)C(O)=C3C(=O)C2=CC=C1.NC(=O)C1=CC=C[N+]([C@@H]2O[C@H](COP(=O)([O-])OP(=O)([O-])OC[C@H]3O[C@@H](N4C=NC5=C4N=CN=C5N)[C@H](OP(=O)([O-])[O-])[C@@H]3O)[C@@H](O)[C@H]2O)=C1
Status: approved, chemically balanced.
Gene Ontology function: GO:0004090 carbonyl reductase (NADPH) activity
Specific form of: a secondary alcohol + NADP(+) = a ketone + NADPH + H(+) (RHEA:19257)

Enzymes curated in Swiss-Prot (8 proteins, 8 organisms):
- Homo sapiens (Human): CBR1, Carbonyl reductase [NADPH] 1 (P16152; physiological direction left-to-right; experimental; PMID:17344335, PMID:18449627, PMID:1921984, PMID:7005231)
- Sus scrofa (Pig): CBR1, Carbonyl reductase [NADPH] 1 (Q28960; physiological direction left-to-right; experimental; PMID:1597188)
- Bos taurus (Bovine): CBR1, Carbonyl reductase [NADPH] 1 (Q3SZD7; physiological direction left-to-right; by similarity)
- Macaca fascicularis (Crab-eating macaque) (Cynomolgus monkey): CBR1, Carbonyl reductase [NADPH] 1 (Q8MI29; physiological direction left-to-right; by similarity)
- Mus musculus (Mouse): Cbr1, Carbonyl reductase [NADPH] 1 (P48758; physiological direction left-to-right; by similarity)
- Oryctolagus cuniculus (Rabbit): CBR1, Carbonyl reductase [NADPH] 1 (P47844; physiological direction left-to-right; by similarity)
- Pongo abelii (Sumatran orangutan) (Pongo pygmaeus abelii): CBR1, Carbonyl reductase [NADPH] 1 (Q5RCU5; physiological direction left-to-right; by similarity)
- Rattus norvegicus (Rat): Cbr1, Carbonyl reductase [NADPH] 1 (P47727; physiological direction left-to-right; by similarity)

Literature: PMID:17344335
